Homez (MGI:MGI:2678023)
Organism: Mus musculus
Type: Gene Ontology causal activity model

Annotated activities:
- Homez has DNA binding [direct assay: PMID 12925734]
Other statements:
- Homez (located in nucleus) [direct assay: PMID 12925734]